Neu3, sialidase 3 (membrane sialidase) (Rattus norvegicus)

Lipid-related gene in the LIPID MAPS Proteome Database (LMP012892). Gene ID 117185. UniProt Q99PW5.

Alternate names: sialidase-3; neuraminidase 3; membrane sialidase; ganglioside sialidase; N-acetyl-alpha-neuraminidase 3;
Map Location: 1q32
EC Number: 3.2.1.18
Summary: enzyme that cleaves sialic acid from glycoproteins and glycolipids [RGD, Feb 2006]
Catalytic Activity: Hydrolysis of alpha-(2->3)-, alpha-(2->6)-, alpha-(2->8)- glycosidic linkages of terminal sialic acid residues in oligosaccharides, glycoproteins, glycolipids, colominic acid and synthetic substrates.
Function: Plays a role in modulating the ganglioside content of the lipid bilayer at the level of membrane-bound sialyl glycoconjugates
Similarity: Belongs to the glycosyl hydrolase 33 family
Similarity: Contains 3 BNR repeats
Subcellular Location: Cell membrane ; Peripheral membrane protein .
Tissue Specificity: Expressed in brain, cardiac muscle and weakly in liver.
KEGG pathways: Other glycan degradation; Sphingolipid metabolism
Reactome pathways: Asparagine N-linked glycosylation; Biosynthesis of the N-glycan precursor (dolichol lipid-linked oligosaccharide, LLO) and transfer to a nascent protein; Glycosphingolipid metabolism; Metabolism; Metabolism of lipids and lipoproteins; Metabolism of proteins; Post-translational protein modification; Sialic acid metabolism; Sphingolipid metabolism; Synthesis of substrates in N-glycan biosythesis
GO function: exo-alpha-(2->3)-sialidase activity (ISS); exo-alpha-(2->6)-sialidase activity (IEA); exo-alpha-(2->8)-sialidase activity (ISS)
GO process: ganglioside catabolic process (ISS); oligosaccharide catabolic process (IEA)
GO component: plasma membrane (ISS)
Domains: Sialidase family; Sialidase-3; Sialidases